# EGFR (epidermal growth factor receptor)

Organism: Homo sapiens
Source: Phospho.ELM

Substrates and sites (17):
- MYL9 (myosin light chain 9): Y143 RFTDEEVDEMYREAPIDKKGN; Y156 APIDKKGNFNYVEFTRILKHG; PMID 8578591
- EGFR (epidermal growth factor receptor): Y1092 IDDTFLPVPEYINQSVPKRPA; Y1110 RPAGSVQNPVYHNQPLNPAPS; Y1172 SHQISLDNPDYQQDFFPKEAK; Y1197 FKGSTAENAEYLRVAPQSSEF; PMID 8845374
- RGS16 (regulator of G protein signaling 16): Y168 KTRTLMEKDSYPRFLKSPAYR; Y177 SYPRFLKSPAYRDLAAQASAA; PMID 11602604
- PLCG1 (phospholipase C gamma 1): Y771 LEKIGTAEPDYGALYEGRNPG; Y783 ALYEGRNPGFYVEANPMPTFK; Y1253 RAREGSFESRYQQPFEDFRIS; PMID 1689310
- MUC1 (mucin 1, cell surface associated): Y1229 VPPSSTDRSPYEKVSAGNGGS; PMID 11483589
- STAT5B (signal transducer and activator of transcription 5B): Y725 SADAGGGSATYMDQAPSPAVC; Y740 PSPAVCPQAHYNMYPQNPDSV; Y743 AVCPQAHYNMYPQNPDSVLDT; PMID 11751923
- VAV2 (vav guanine nucleotide exchange factor 2): Y142 EETTENDDDVYRSLEELADEH; Y159 ADEHDLGEDIYDCVPCEDGGD; Y172 VPCEDGGDDIYEDIIKVEVQQ; PMID 12454019
- HGS (hepatocyte growth factor-regulated tyrosine kinase substrate): Y329 AEDIDPELARYLNRNYWEKKQ; PMID 12953068
- GAB1 (GRB2 associated binding protein 1): Y285 PSSTEADGELYVFNTPSGTSS; Y307 ETQMRHVSISYDIPPTPGNTY; Y373 PRTASDTDSSYCIPTAGMSPS; Y406 LRKDASSQDCYDIPRAFPSDR; Y447 SVSSEELDENYVPMNPNSPPR; Y472 SFTEPIQEANYVPMTPGTFDF; Y589 SSDSHDSEENYVPMNPNLSSE; Y627 IKPKGDKQVEYLDLDLDSGKS; Y659 GSSVADERVDYVVVDQQKTLA; PMID 9890893, 10734310
- ANXA1 (annexin A1): Y21 AWFIENEEQEYVQTVKSSKGG; PMID 2457390
- PTPN1 (protein tyrosine phosphatase non-receptor type 1): Y66 RIKLHQEDNDYINASLIKMEE; PMID 9355745
- PKIA (cAMP-dependent protein kinase inhibitor alpha): Y8 MTDVETTYADFIASGRTG; PMID 1956339
- EZR (ezrin): Y146 DYNKEVHKSGYLSSERLIPQR; Y354 KEELMLRLQDYEEKTKKAERE; PMID 1382070
- EPB41 (erythrocyte membrane protein band 4.1): Y660 KRERLDGENIYIRHSNLMLED; PMID 1647028
- P62158: Y100
- RASA1 (RAS p21 protein activator 1): Y460 LNDTVDGKEIYNTIRRKTKDA; PMID 1850098
- GRB2 (growth factor receptor bound protein 2): Y209 HGQTGMFPRNYVTPVNRNV; PMID 11726515
